LRTM2 (Homo sapiens): relations recorded in Comparative Toxicogenomics Database

LRTM2 is affected by aflatoxin B1 [PMID 30157460]; benzo[a]pyrene [PMID 27901495]; benzo[e]pyrene [PMID 30157460]; methapyrilene [PMID 30157460]; rotenone [PMID 29955902]; testosterone [PMID 33359661]; valproic acid [PMID 29154799].